Tricarboxylic acid cycle in Cupriavidus necator (Alcaligenes eutrophus) (Ralstonia eutropha)

Class: Carbohydrate metabolism

Sub-pathway: isocitrate from oxaloacetate
Step 1 of 2: 2-methylcitrate synthase, gene prpC, UniProt Q937N9, EC 2.3.3.5, 2.3.3.16
  propanoyl-CoA + oxaloacetate + H2O = (2S,3S)-2-methylcitrate + CoA + H(+) [RHEA:23780] PMID:11495997
  oxaloacetate + acetyl-CoA + H2O = citrate + CoA + H(+) [RHEA:16845] PMID:11495997
  Evidence for the pathway: curator inference (PMID:11495997)
Step 2 of 2: Aconitate hydratase A, gene acnM, UniProt Q937N8, EC 4.2.1.3, 4.2.1.99
  citrate = D-threo-isocitrate [RHEA:10336] PMID:11495997
  (2S,3R)-3-hydroxybutane-1,2,3-tricarboxylate = 2-methyl-cis-aconitate + H2O [RHEA:17941]
  Cofactors: [4Fe-4S] cluster
  Evidence for the pathway: curator inference (PMID:11495997)
Step 2 of 2: 2-methylcitrate dehydratase, gene prpD, UniProt Q937N6, EC 4.2.1.79, 4.2.1.3
  (2S,3S)-2-methylcitrate = 2-methyl-cis-aconitate + H2O [RHEA:17725]
  citrate = D-threo-isocitrate [RHEA:10336]
  Evidence for the pathway: curator inference
